9-cis, 11-trans-octadecadienoyl-CoA degradation (isomerase-dependent, yeast)

Organisms with evidence: Saccharomyces cerevisiae
Source: MetaCyc

Reaction steps:
1. 9-cis, 11-trans-octadecadienoyl-CoA + 2 coenzyme A + 2 NAD+ + 2 oxygen + 2 H2O => 5-cis, 7-trans-tetradecadienoyl-CoA + 2 acetyl-CoA + 2 NADH + 2 hydrogen peroxide + 2 H+ (RXN-14795)
   no enzyme is linked to this step in the database
2. 5-cis, 7-trans-tetradecadienoyl-CoA + oxygen => 2-trans, 5-cis, 7-trans-tetradecatrienoyl-CoA + hydrogen peroxide (EC 1.3.3.6; RXN-14796)
   enzyme: fatty acyl-CoA oxidase [Saccharomyces cerevisiae], encoded by POX1 (YGL205W); located in peroxisome
3. 2-trans, 5-cis, 7-trans-tetradecatrienoyl-CoA + H2O => (3R)-hydroxy- 5-cis, 7-trans-tetradecadienoyl-CoA (EC 4.2.1.119; RXN-14797)
   enzyme: trans--2-enoyl-CoA hydratase 2 [Saccharomyces cerevisiae], encoded by FOX2 (YKR009C)
4. (3R)-hydroxy- 5-cis, 7-trans-tetradecadienoyl-CoA + NAD+ => 5-cis, 7-trans-3-oxo-tetradecadienoyl-CoA + NADH + H+ (EC 1.1.1.M19; RXN-14798)
   enzyme: 3-hydroxyacyl-CoA dehydrogenase [Saccharomyces cerevisiae], encoded by FOX2 (YKR009C)
5. 5-cis, 7-trans-3-oxo-tetradecadienoyl-CoA + coenzyme A => (3Z,5E)-dodec-3,5-dienoyl-CoA + acetyl-CoA (EC 2.3.1.16; RXN-14799)
   enzyme: 3-ketoacyl-CoA thiolase [Saccharomyces cerevisiae], encoded by POT1 (YIL160C)
6. (3Z,5E)-dodec-3,5-dienoyl-CoA => (2E,5E)-dodeca-2,5-dienoyl-CoA (EC 5.3.3.8; RXN-14800)
   enzyme: Δ3-Δ2-enoyl-CoA isomerase [Saccharomyces cerevisiae], encoded by ECI1 (YLR284C)
7. (2E,5E)-dodeca-2,5-dienoyl-CoA + H2O => (3R)-hydroxy-5-trans-dodecenoyl-CoA (EC 4.2.1.119; RXN-14801)
   enzyme: trans--2-enoyl-CoA hydratase 2 [Saccharomyces cerevisiae], encoded by FOX2 (YKR009C)
8. (3R)-hydroxy-5-trans-dodecenoyl-CoA + NAD+ => (5E)-3-oxo-dodec-5-enoyl-CoA + NADH + H+ (EC 1.1.1.M19; RXN-14802)
   enzyme: 3-hydroxyacyl-CoA dehydrogenase [Saccharomyces cerevisiae], encoded by FOX2 (YKR009C)
9. (5E)-3-oxo-dodec-5-enoyl-CoA + coenzyme A => (3E)-dec-3-enoyl-CoA + acetyl-CoA (EC 2.3.1.16; RXN-14803)
   enzyme: 3-ketoacyl-CoA thiolase [Saccharomyces cerevisiae], encoded by POT1 (YIL160C)
10. (3E)-dec-3-enoyl-CoA <=> (2E)-dec-2-enoyl-CoA (EC 5.3.3.8; RXN-14804)
   enzyme: Δ3-Δ2-enoyl-CoA isomerase [Saccharomyces cerevisiae], encoded by ECI1 (YLR284C)

Genes (4): POX1, FOX2, POT1, ECI1

Identifier: PWY-7340
Pathway class: Fatty Acid Degradation
Linked pathways: (2E)-dec-2-enoyl-CoA -> fatty acid beta-oxidation VII (yeast peroxisome); 3-hydroxy-decanoyl-CoA -> fatty acid beta-oxidation VII (yeast peroxisome); 5-cis, 7-trans-tetradecadienoyl-CoA -> after 2 cycles of β-oxidation
Expected taxonomic range: Fungi
